Reaction: a holo-[acyl carrier protein] domain within a fatty acid synthase + H(+) + dodecanoate = dodecanoyl-pantetheine-4-phosphoryl-serine residue + H2O
Mass and charge balanced.
Compounds:
- a holo-[acyl carrier protein] domain within a fatty acid synthase (MNXM1096808; metacycM:Holo-Fatty-Acid-Synthase-ACPs), C14H25N3O8PS*2, charge -1, SMILES [*]N[C@@H](COP(=O)([O-])OCC(C)(C)[C@@H](O)C(=O)NCCC(=O)NCCS)C([*])=O
- H(+) (MNXM1; mnx:PROTON), H, charge 1, SMILES [H+]
- dodecanoate (MNXM402; chebi:18262), C12H23O2, charge -1, SMILES CCCCCCCCCCCC(=O)[O-]
- dodecanoyl-pantetheine-4-phosphoryl-serine residue (MNXM726233; chebi:65264), C26H47N3O9PS*2, charge -1, SMILES [*]N[C@@H](COP(=O)([O-])OCC(C)(C)[C@@H](O)C(=O)NCCC(=O)NCCSC(=O)CCCCCCCCCCC)C([*])=O
- H2O (WATER; mnx:WATER), H2O, charge 0, SMILES [H]O[H]

The same reaction in each source database:
- MetaCyc: a dodecanoyl-[acp domain within a fatty acid synthase] + H2O => a holo-[acyl carrier protein] domain within a fatty acid synthase + laurate + H+

Names: dodecanoyl-[acyl-carrier-protein] hydrolase
EC numbers: 3.1.2.21 (dodecanoyl-[acyl-carrier-protein] hydrolase)
Source identifiers: MetaCyc RXN66-634
MetaNetX MNXR165362
